Pathway figure: Schematic diagram of the Heme/TLR4/MyD88 and/or TRIF hypothesis in ICH
Paper: Heme activates TLR4-mediated inflammatory injury via MyD88/TRIF signaling pathway in intracerebral hemorrhage. Sen Lin, et al. J Neuroinflammation. 2012;9:46-46. PMC3344687, F7
Automatic matches of the figure's words to Homo sapiens gene names (unchecked): TLR4, MYD88, IRF3

Caption: Schematic diagram of the Heme/TLR4/MyD88 and/or TRIF hypothesis in ICH. Heme activates TLR4-mediated inflammatory injury via the MyD88/TRIF signaling pathway in intracerebral hemorrhage mouse brain.
